Ortholog: inositol-phosphate transport system ATP-binding protein
KEGG ortholog K17240
Symbol: inoK

## Pathways
* ABC transporters (map02010)
